Metabolic pathways (eco01100) (part 2 of 2)

Organism: Escherichia coli K-12 MG1655

Metabolites
(1R,6R)-6-Hydroxy-2-succinylcyclohexa-2,4-diene-1-carboxylate; (2-amino-4-hydroxy-7,8-dihydropteridin-6-yl)methyl diphosphate; (2S,4S)-4-Hydroxy-2,3,4,5-tetrahydrodipicolinate; (3R)-3-Hydroxyacyl-[acyl-carrier protein]; (4S)-4,5-Dihydroxypentan-2,3-dione; (R)-2,3-Dihydroxy-isovalerate; (R)-Methylmalonyl-CoA; (R)-Pantoate; (S)(+)-Allantoin; (S)-1-pyrroline-5-carboxylate; (S)-2-Acetolactate; (S)-4-Amino-5-oxopentanoate; (Z)-2-Methyl-peroxyaminoacrylate; (Z)-2-Methyl-ureidoacrylate peracid; 1,4-Dihydroxy-2-naphthoic acid; 1,4-Dihydroxy-2-naphthoyl-CoA; 1-(2-Carboxyphenylamino)-1'-deoxy-D-ribulose 5'-phosphate; 1-Deoxy-D-xylulose 5-phosphate; 1-Hydroxy-2-methyl-2-butenyl 4-diphosphate; 2,3,2'3'-Tetrakis(beta-hydroxymyristoyl)-D-glucosaminyl-1,6-beta-D-glucosamine 1,4'-bisphosphate; 2,3-Dihydroxyisovaleric acid; 2,5-diamino-6-hydroxy-4-(5-phospho-D-ribosylamino)pyrimidine; 2-Acetolactate; 2-Acylglycerophosphocholine; 2-Amino-3-oxo-4-phosphonooxybutyrate; 2-Aminoacrylic acid; 2-Aminobenzoic acid; 2-Aminobut-2-enoate; 2-C-Methyl-D-erythritol-2,4-cyclodiphosphate; 2-C-Methyl-D-erythritol-4-phosphate; 2-Dehydro-3-deoxy-D-arabino-heptonate 7-phosphate; 2-Dehydro-3-deoxy-D-galactonate; 2-Dehydro-3-deoxy-D-galactonate-6-phosphate; 2-Dehydro-3-deoxy-D-glucarate; 2-Dehydropantoate; 2-Hydroxy-2,4-pentadienoate; 2-Iminobutanoate; 2-Iminopropanoate; 2-Isopropyl-3-oxosuccinate; 2-Isopropylmalic acid; 2-Keto-3-deoxy-6-phosphogluconic acid; 2-Keto-3-deoxy-D-gluconic acid; 2-Ketobutyric acid; 2-Maleylacetate; 2-Methyl-4-amino-5-hydroxymethylpyrimidine diphosphate; 2-Oxo-3-hydroxy-4-phosphobutanoic acid; 2-Phospho-4-(cytidine 5'-diphospho)-2-C-methyl-D-erythritol; 2-Phospho-D-glyceric acid; 2-Polyprenylphenol; 2-Succinyl-5-enolpyruvyl-6-hydroxy-3-cyclohexene-1-carboxylate; 2-Succinylbenzoate; 2-Succinylbenzoyl-CoA; 2-[(2R,5Z)-2-Carboxy-4-methylthiazol-5(2H)-ylidene]ethyl phosphate; 2-iminoacetate; 3,4-Dihydroxy-2-butanone-4-P; 3-Amino-2-oxopropyl phosphate; 3-Dehydro-L-gulonate 6-phosphate; 3-Dehydro-shikimate; 3-Dehydroquinate; 3-Deoxy-D-manno-octulosonate; 3-Deoxy-D-manno-octulosonate 8-phosphate; 3-Hydroxybutyryl-CoA; 3-Isopropylmalate; 3-Mercaptopyruvic acid; 3-Oxoacyl-CoA; 3-Oxoacyl-[acyl-carrier protein]; 3-Phospho-D-glycerate; 3-phospho-D-glyceroyl phosphate; 4,5-Dihydroorotic acid; 4,6-Dideoxy-4-oxo-dTDP-D-glucose; 4-(Cytidine 5'-diphospho)-2-C-methyl-D-erythritol; 4-Amino-2-methyl-5-phosphomethylpyrimidine; 4-Amino-5-hydroxymethyl-2-methylpyrimidine; 4-Hydroxy-2-oxoglutaric acid; 4-Hydroxy-2-oxopentanoate; 4-Hydroxy-3-polyprenylbenzoate; 4-Hydroxybenzoic acid; 4-Hydroxybutanoic acid; 4-Methyl-5-(2-phosphoethyl)-thiazole; 4-Phospho-D-erythronate; 4-Phosphopantothenoylcysteine; 4-amino-5-phosphonooxymethyl-2-methylpyrimidine; 4-methyl-5-(2-hydroxyethyl)thiazole; 5'-Deoxyadenosine; 5'-Methylthioadenosine; 5'-Phosphoribosyl-N-formylglycineamide; 5,10-Methenyltetrahydrofolate; 5,10-Methylene-THF; 5-Amino-1-(5-phospho-D-ribosyl)imidazole-4-carboxylate; 5-Aminoimidazole ribonucleotide; 5-Aminolevulinic acid; 5-Dehydro-4-deoxy-D-glucarate; 5-Hydroxy-2-oxo-4-ureido-2,5-dihydro-1H-imidazole-5-carboxylate; 5-Hydroxyisourate; 5-Methyltetrahydrofolic acid; 5-Methyltetrahydropteroyltri-L-glutamic acid; 5-O-(1-Carboxyvinyl)-3-phosphoshikimate; 5-Phosphoribosylamine; 5-Thymidylic acid; 6,7-Dihydropteridine; 6-Carboxy-5,6,7,8-tetrahydropterin; 6-Hydroxymethyl dihydropterin; 6-Phosphogluconic acid; 6-Phosphonoglucono-D-lactone; 7,8-Diaminononanoate; 7,8-Dihydroneopterin; 7,8-Dihydropteroic acid; 7-Aminomethyl-7-carbaguanine; 7-Cyano-7-carbaguanine; 7-Deaza-7-carboxyguanine; 8-Amino-7-oxononanoate; ADP; ADP-D-Glycero-D-manno-heptose; ADP-Glucose; ADP-L-Glycero-D-manno-heptose; AICAR; Acetaldehyde; Acetic acid; Acetoacetyl-CoA; Acetyl-CoA; Acetylphosphate; Adenine; Adenosine; Adenosine 3',5'-diphosphate; Adenosine monophosphate; Adenosine phosphosulfate; Adenosine triphosphate; Adenosyl cobinamide; Adenosyl cobinamide phosphate; Adenosyl cobyrinate a,c diamide; Adenosylcobalamin; Adenosylcobalamin 5'-phosphate; Adenosylcobinamide-GDP; Adenylsuccinic acid; Agmatine; Aldehyde; Alkane-alpha,omega-diamine; Allantoic acid; Alpha-D-Galactose; Alpha-D-glucose 6-phosphate; Ammonia; Argininosuccinic acid; Aromatic amino acid; Aromatic oxo acid; Benzeneacetic acid; Betaine; Betaine aldehyde; Biotin; CMP-3-Deoxy-D-manno-octulosonate; CO; Cadaverine; Carbamic acid; Carbamoylphosphate; Carbon dioxide; Carboxylate; Carboxyphosphate; Choline; Chorismate; Cis-4-Carboxymethylenebut-2-en-4-olide; Citric acid; Citrulline; Cob(I)yrinate a,c diamide; Cobinamide; Coenzyme A; Coproporphyrin III; Cyanide; Cyclic pyranopterin monophosphate; Cytidine; Cytidine monophosphate; Cytidine triphosphate; Cytosine; D-2-Hydroxyglutaric acid; D-4'-Phosphopantothenate; D-Alanine; D-Alanyl-D-alanine; D-Altronate; D-Arabinose 5-phosphate; D-Erythrose 4-phosphate; D-Fructose; D-Fructuronate; D-Glucose; D-Glucuronic acid; D-Glutamic acid; D-Glyceraldehyde 3-phosphate; D-Glycero-D-manno-heptose 1,7-bisphosphate; D-Glycero-D-manno-heptose 1-phosphate; D-Glycero-D-manno-heptose 7-phosphate; D-Mannonate; D-Mannose 1-phosphate; D-Ribose-5-phosphate; D-Ribulose; D-Ribulose 1,5-bisphosphate; D-Ribulose 5-phosphate; D-Sedoheptulose 7-phosphate; D-Serine; D-Tagatose 1,6-bisphosphate; D-Tagaturonate; D-Xylulose; D-glycero-beta-D-manno-heptose 7-phosphate; Demethylmenaquinol; Deoxycytidine; Deoxyribose 1-phosphate; Deoxythymidine diphosphate-L-rhamnose; Deoxyuridine; Deoxyuridine triphosphate; Dephospho-CoA; Dethiobiotin; Di-trans,poly-cis-undecaprenyl phosphate; Diaminopimelic acid; Dihydrofolic acid; Dihydroneopterin triphosphate; Dihydrothymine; Dihydrouracil; Dihydroxyacetone; Dihydroxyacetone phosphate; Dimethylallylpyrophosphate; Dimethylbenzimidazole; Dyspropterin; Enzyme N6-(dihydrolipoyl)lysine; Ethylenediamine; FMNH; Farnesyl pyrophosphate; Fe2+; Ferricytochrome c; Ferrocytochrome c; Flavin Mononucleotide; Formic acid; Formyl-CoA; Fructose 1,6-bisphosphate; Fructose 6-phosphate; Fumaric acid; GDP-4-Dehydro-6-deoxy-D-mannose; GDP-L-Fucose; Galactitol 1-phosphate; Galactonic acid; Galactose 1-phosphate; Geranyl diphosphate; Geranyl-PP; Glucaric acid; Gluconic acid; Glucosamine 6-phosphate; Glucosamine-1P; Glucose 1-phosphate; Glucose 6-phosphate; Glutathione; Glutathionylspermidine; Glyceric acid; Glycerol; Glycerol 3-phosphate; Glycine; Glycineamideribotide; Glycolaldehyde; Glycolate; Glyoxylic acid; Guanine; Guanosine diphosphate; Guanosine diphosphate mannose; Guanosine monophosphate; Guanosine triphosphate; Heme; Histidinol phosphate; Hydrogen carbonate; Hydrogen ion; Hydrogen peroxide; Hydrogen selenide; Hydrogen sulfide; Hydroquinone; Hydroxymethylbilane; Hydroxypyruvic acid; Hypoxanthine; Imidazole acetol-phosphate; Iminoaspartic acid; Indole; Indoleglycerol phosphate; Inosine; Inosinic acid; Inositol; Isochorismate; Isocitric acid; Isopentenyl pyrophosphate; Isopropylmaleate; Ketoleucine; Ketone; L-Alanine; L-Arabinose; L-Arginine; L-Asparagine; L-Aspartate-semialdehyde; L-Aspartic acid; L-Aspartyl-4-phosphate; L-Cystathionine; L-Cysteine; L-Glutamate; L-Glutamic acid 5-phosphate; L-Glutamic-gamma-semialdehyde; L-Glutamine; L-Glutamyl-tRNA(Glu); L-Gulonate; L-Histidine; L-Histidinol; L-Homocysteine; L-Homoserine; L-Lactic acid; L-Leucine; L-Lysine; L-Malic acid; L-Methionine; L-Ornithine; L-Proline; L-Ribulose; L-Ribulose 5-phosphate; L-Serine; L-Tagatose-6-phosphate; L-Threonine; L-Tryptophan; L-Tyrosine; L-Valine; L-Xylulose 5-phosphate; LPS (1-O-antigen); Lipoyl-AMP; Malonyl-CoA; Mannose 6-phosphate; Menaquinol 6; Meso-2,6-Diaminoheptanedioate; Methanol; Mur2Ac(oyl-L-Ala-gamma-D-Glu-L-Lys-D-Ala-D-Ala)-diphosphoundecaprenol; N-Acetyl-L-glutamate 5-semialdehyde; N-Acetyl-L-glutamyl 5-phosphate; N-Acetyldiamine; N-Acetylglutamic acid; N-Acetylornithine; N-Acyl-D-mannosamine; N-Succinyl-2-amino-6-ketopimelate; N-Succinyl-L,L-2,6-diaminopimelate; N1-(5-Phospho-a-D-ribosyl)-5,6-dimethylbenzimidazole; N1-(alpha-D-ribosyl)-5,6-dimethyl-benzimidazole; N10-Formyl-THF; N5-Formyl-H4F; NAD; NADH; NADP; NADPH; NMN; Niacinamide; Nicotinamide ribotide; Nicotinic acid; Nicotinic acid adenine dinucleotide; O-Acetylserine; O-Phospho-4-hydroxy-L-threonine; O-Phospho-D-serine; O-Phosphohomoserine; O-Succinyl-L-homoserine; Orotic acid; Orotidylic acid; Orthophosphoric monoester; Oxalacetic acid; Oxalosuccinic acid; Oxalyl-CoA; Oxygen; PA(16:0/16:0); PE(14:0/14:0); PG(16:0/16:0); PS(16:0/16:0); Pantetheine 4'-phosphate; Pantothenic acid; Pectic acid; Pectin; Peroxyaminoacrylate; Phenylacetaldehyde; Phosphate; Phosphatidylglycerophosphate; Phosphoadenosine phosphosulfate; Phosphoenolpyruvic acid; Phosphoglycolic acid; Phosphohydroxypyruvic acid; Phosphoribosyl formamidocarboxamide; Phosphoribosyl pyrophosphate; Phosphoribosyl-AMP; Phosphoribosyl-ATP; PhosphoribosylformiminoAICAR-phosphate; Phosphoribosylformylglycineamidine; Phosphoribulosylformimino-AICAR-P; Phosphoroselenoic acid; Phosphoserine; Pimeloyl-[acyl-carrier protein]; Porphobilinogen; Precorrin 2; Precorrin-1; Prephenate; Propionic acid; Propionyl-CoA; Protoporphyrin IX; Protoporphyrinogen IX; Purine; Purine deoxyribonucleoside; Purine nucleoside; Pyridoxal; Pyridoxal 5'-phosphate; Pyridoxamine 5'-phosphate; Pyridoxine 5'-phosphate; Pyrimidine; Pyrimidine nucleoside; Pyrophosphate; Pyruvic acid; Quinate; Quinolinic acid; Quinone; Riboflavin; Ribonucleoside; Ribose; Ribose-1-phosphate; S-Adenosyl-4-methylthio-2-oxobutanoate; S-Adenosylhomocysteine; S-Adenosylmethioninamine; S-Adenosylmethionine; S-Methylmethionine; S-Ribosyl-L-homocysteine; SAICAR; Secondary alcohol; Shikimate 3-phosphate; Shikimic acid; Spermidine; Succinic acid; Succinic acid semialdehyde; Succinyl-CoA; Sugar phosphate; Sulfate; Sulfite; THF-polyglutamate; Tartronate semialdehyde; Tetrahydrodipicolinate; Tetrahydrofolic acid; Tetrahydropteridine; Tetrahydropteroyltri-L-glutamic acid; Thiamine; Thiamine monophosphate; Thiamine pyrophosphate; Thiocyanate; Thioredoxin; Thymidine; Thymidine 5'-triphosphate; Thymine; Trehalose; Trehalose 6-phosphate; Triphosphate; UDP-3-O-(3-Hydroxytetradecanoyl)-D-glucosamine; UDP-Glucose; UDP-Glucuronic acid; UDP-Mur2Ac(oyl-L-Ala-gamma-D-Glu-L-Lys-D-Ala-D-Ala); UDP-N-Acetyl-3-(1-carboxyvinyl)-D-glucosamine; UDP-N-Acetyl-D-mannosamine; UDP-N-Acetylmuraminate; UDP-N-Acetylmuramoyl-L-alanine; UDP-N-Acetylmuramoyl-L-alanyl-D-glutamate; UDP-N-Acetylmuramoyl-L-alanyl-D-glutamyl-L-lysyl-D-alanyl-D-alanine; UDP-N-Acetylmuramoyl-L-alanyl-gamma-D-glutamyl-L-lysine; Undecaprenyl-diphospho-N-acetylmuramoyl-(N-acetylglucosamine)-L-alanyl-gamma-D-glutamyl-L-lysyl-D-alanyl-D-alanine; Uracil; Urea; Ureidoacrylate peracid; Ureidopropionic acid; Ureidosuccinic acid; Uric acid; Uridine; Uridine 5'-diphosphate; Uridine 5'-monophosphate; Uridine diphosphate-N-acetylglucosamine; Uridine diphosphategalactose; Uridine triphosphate; Uroporphyrinogen III; Water; Xanthine; Xanthylic acid; Xylulose 5-phosphate; a-Ketoisovaleric acid; alpha-D-Glucosamine 1-phosphate; alpha-D-Glucose; alpha-Ketoglutarate; b-D-Glucose; beta-Alanine; beta-D-Glucose 6-phosphate; beta-D-Glucuronoside; cis-Aconitic acid; dCDP; dCMP; dCTP; dTDP; dTDP-4-Dehydro-6-deoxy-L-mannose; dTDP-D-Glucose; dUMP; gamma-Aminobutyric acid; gamma-Glutamyl-L-putrescine; gamma-Glutamylcysteine; lipoate; p-Aminobenzoic acid; p-Cresol; pantotheine 4'-phosphate; trans-2,3-Dehydroacyl-CoA

Reactions of these enzymes among the pathway's metabolites
1. 2-Polyprenylphenol + Carbon dioxide + 4-Hydroxy-3-polyprenylbenzoate <=> 4-Hydroxy-3-polyprenylbenzoate + 2-Polyprenylphenol; enzyme: 3-octaprenyl-4-hydroxybenzoate carboxy-lyase (ubiD), 3-octaprenyl-4-hydroxybenzoate carboxy-lyase (ubiX)
2. Adenosine diphosphate + Phosphate + 4 Hydrogen ion + ADP <=> Water + 3 Hydrogen ion + Adenosine triphosphate; enzyme: ATP synthase subunit alpha (atpA), ATP synthase subunit beta (atpD)
3. Adenosine monophosphate => Adenosine triphosphate + Adenosine diphosphate + ADP; enzyme: Adenylate kinase (adk)
4. NADP + Water => NAD + Phosphate; enzyme: Alkaline phosphatase (phoA)
5. 7,8-Dihydroneopterin <=> 7,8-Dihydroneopterin (PMID 21988831); enzyme: Dihydroneopterin aldolase (folB)
6. Hydrogen ion + NADH + NADP => NADPH + NAD; enzyme: NAD(P) transhydrogenase subunit alpha (pntA), NAD(P) transhydrogenase subunit beta (pntB)
7. NADPH + NAD => NADP + NADH (PMID 22102590); enzyme: NAD(P) transhydrogenase subunit alpha (pntA), NAD(P) transhydrogenase subunit beta (pntB), Soluble pyridine nucleotide transhydrogenase (sthA)
8. Adenosine triphosphate + NAD => ADP + NADP (PMID 22102590); enzyme: Probable inorganic polyphosphate/ATP-NAD kinase (ppnK)
9. D-Arabinose 5-phosphate + Phosphoenolpyruvic acid + Water => Phosphate + 3-deoxy-D-manno-octulosonate 8-phosphate + 3-Deoxy-D-manno-octulosonate 8-phosphate; enzyme: 2-dehydro-3-deoxyphosphooctonate aldolase (kdsA)
10. 3-deoxy-D-manno-octulosonate 8-phosphate + Water + 3-Deoxy-D-manno-octulosonate 8-phosphate => Phosphate + 3-deoxy-D-manno-octulosonate + 3-Deoxy-D-manno-octulosonate; enzyme: 3-deoxy-D-manno-octulosonate 8-phosphate phosphatase (kdsC)
11. 3-deoxy-D-manno-octulosonate + Cytidine triphosphate + 3-Deoxy-D-manno-octulosonate => Pyrophosphate + CMP-3-Deoxy-D-manno-octulosonate; enzyme: 3-deoxy-manno-octulosonate cytidylyltransferase (kdsB)
12. 3-Dehydroquinate <=> 3-Dehydro-shikimate + Water (R03084; PMID 21988831); enzyme: 3-dehydroquinate dehydratase (aroD)
13. 3-Isopropylmalate => Isopropylmaleate + Water (PMID 22102590); enzyme: 3-isopropylmalate dehydratase large subunit (leuC)
14. 4-(cytidine 5'-diphospho)-2-C-methyl-D-erythritol + Adenosine triphosphate + 4-(Cytidine 5'-diphospho)-2-C-methyl-D-erythritol => Adenosine diphosphate + Hydrogen ion + 2-phospho-4-(cytidine 5'-diphospho)-2-C-methyl-D-erythritol + ADP + 2-Phospho-4-(cytidine 5'-diphospho)-2-C-methyl-D-erythritol; enzyme: 4-diphosphocytidyl-2-C-methyl-D-erythritol kinase (ispE)
15. 2-phospho-4-(cytidine 5'-diphospho)-2-C-methyl-D-erythritol + 2-Phospho-4-(cytidine 5'-diphospho)-2-C-methyl-D-erythritol => Cytidine monophosphate + 2-C-Methyl-D-erythritol-2,4-cyclodiphosphate; enzyme: 2-C-methyl-D-erythritol 2,4-cyclodiphosphate synthase (ispF)
16. 4-hydroxy-2-oxopentanoate + 4-Hydroxy-2-oxopentanoate => Pyruvic acid + Acetaldehyde; enzyme: 4-hydroxy-2-oxovalerate aldolase (mhpE)
17. 2 Pyruvic acid => 2-Acetolactate + Carbon dioxide (R00006; PMID 22102590); enzyme: Acetolactate synthase isozyme 1 large subunit (ilvB), Acetolactate synthase isozyme 1 small subunit (ilvN), Acetolactate synthase isozyme 2 small subunit (ilvM), Acetolactate synthase isozyme 3 large subunit (ilvI), Acetolactate synthase isozyme 3 small subunit (ilvH)
18. 2-Acetolactate + Carbon dioxide <=> 2 Pyruvic acid (R00006; PMID 22102590); enzyme: Acetolactate synthase isozyme 1 large subunit (ilvB), Acetolactate synthase isozyme 1 small subunit (ilvN), Acetolactate synthase isozyme 2 small subunit (ilvM), Acetolactate synthase isozyme 3 large subunit (ilvI), Acetolactate synthase isozyme 3 small subunit (ilvH)
19. L-Valine + Pyruvic acid => L-Alanine + a-Ketoisovaleric acid; enzyme: Valine--pyruvate aminotransferase (avtA)
20. L-Alanine <=> D-Alanine; enzyme: Adenylosuccinate synthetase (purA), Alanine racemase, biosynthetic (alr), Alanine racemase, catabolic (dadX)
21. 2 D-Alanine + Adenosine triphosphate => D-Alanyl-D-alanine + Adenosine diphosphate + Phosphate + ADP; enzyme: D-alanine--D-alanine ligase A (ddlA), D-alanine--D-alanine ligase B (ddlB)
22. UDP-N-acetylmuraminate + Adenosine triphosphate + L-Alanine + UDP-N-Acetylmuraminate => UDP-N-Acetylmuramoyl-L-alanine + Adenosine diphosphate + Phosphate + ADP; enzyme: UDP-N-acetylmuramate--L-alanine ligase (murC)
23. S-Adenosylhomocysteine + Water => Adenine + S-ribosyl-L-homocysteine; enzyme: 5'-methylthioadenosine/S-adenosylhomocysteine nucleosidase (mtnN)
24. Water + Adenine => Ammonia + Hypoxanthine (R01244; PMID 22102590); enzyme: Adenine deaminase (ade)
25. 6-Phosphogluconic acid + NADP <=> D-Ribulose 5-phosphate + Carbon dioxide + NADPH + Hydrogen ion; enzyme: 6-phosphogluconate dehydrogenase, decarboxylating (gnd)
26. D-Ribulose 5-phosphate <=> 3,4-Dihydroxy-2-butanone-4-P + Formic acid; enzyme: 3,4-dihydroxy-2-butanone 4-phosphate synthase (ribB)
27. Formic acid + NAD => Carbon dioxide + NADH (PMID 22102590); enzyme: Formate dehydrogenase H (fdhF)
28. D-Ribulose 5-phosphate => Xylulose 5-phosphate (PMID 22102590); enzyme: Ribulose-phosphate 3-epimerase (rpe)
29. Xylulose 5-phosphate => L-ribulose 5-phosphate; enzyme: L-ribulose-5-phosphate 3-epimerase ulaE (ulaE)
30. L-Ribulose 5-phosphate => Xylulose 5-phosphate (PMID 22102590); enzyme: L-ribulose-5-phosphate 4-epimerase (araD), L-ribulose-5-phosphate 4-epimerase sgbE (sgbE), L-ribulose-5-phosphate 4-epimerase ulaF (ulaF)
31. Xylulose 5-phosphate + D-Ribose-5-phosphate <=> D-Sedoheptulose 7-phosphate + D-Glyceraldehyde 3-phosphate; enzyme: Transketolase 1 (tktA), Transketolase 2 (tktB)
32. D-Glyceraldehyde 3-phosphate + Pyruvic acid + Hydrogen ion => 1-Deoxy-D-xylulose 5-phosphate + Carbon dioxide; enzyme: 1-deoxy-D-xylulose-5-phosphate synthase (dxs)
33. D-Glyceraldehyde 3-phosphate + Hydrogen ion => Carbon dioxide + 1-Deoxy-D-xylulose 5-phosphate; enzyme: 1-deoxy-D-xylulose-5-phosphate synthase (dxs)
34. D-Glyceraldehyde 3-phosphate <=> Dihydroxyacetone phosphate; enzyme: Triosephosphate isomerase (tpiA)
35. D-Glyceraldehyde 3-phosphate + Dihydroxyacetone phosphate => Fructose 1,6-bisphosphate; enzyme: Fructose-bisphosphate aldolase class 1 (fbaB), Fructose-bisphosphate aldolase class 2 (fbaA)
36. Fructose 1,6-bisphosphate <=> D-Glyceraldehyde 3-phosphate + Dihydroxyacetone phosphate; enzyme: Fructose-bisphosphate aldolase class 1 (fbaB), Fructose-bisphosphate aldolase class 2 (fbaA)
37. Phosphoribosyl pyrophosphate + Hydrogen ion => Pyrophosphate + Phosphoribosyl-ATP; enzyme: ATP phosphoribosyltransferase (hisG)
38. Phosphoribosyl-ATP + Water => Hydrogen ion + Pyrophosphate + Phosphoribosyl-AMP; enzyme: Histidine biosynthesis bifunctional protein hisIE (hisI)
39. Propionic acid + Adenosine triphosphate + Coenzyme A => Propionyl-CoA + Adenosine monophosphate + Pyrophosphate; enzyme: Acetyl-coenzyme A synthetase (acs), Propionate--CoA ligase (prpE)
40. N-Acetylglutamic acid + Adenosine triphosphate => Adenosine diphosphate + N-Acetyl-L-glutamyl 5-phosphate + ADP; enzyme: Acetylglutamate kinase (argB)
41. Citric acid <=> cis-Aconitic acid + Water (R01325; PMID 21988831); enzyme: Aconitate hydratase 1 (acnA), Aconitate hydratase 2 (acnB), Uncharacterized protein ybhJ (ybhJ)
42. cis-Aconitic acid + Water <=> Isocitric acid (R01900; PMID 21988831); enzyme: Aconitate hydratase 1 (acnA), Aconitate hydratase 2 (acnB), Uncharacterized protein ybhJ (ybhJ)
43. Isocitric acid <=> Succinic acid + Glyoxylic acid; enzyme: Isocitrate lyase (aceA)
44. Citric acid <=> Isocitric acid (R01324; PMID 22102590); enzyme: Aconitate hydratase 1 (acnA), Aconitate hydratase 2 (acnB), Uncharacterized protein ybhJ (ybhJ)
45. Water + Adenosine => Ammonia + Inosine (R01560; PMID 22102590); enzyme: Adenosine deaminase (add)
46. Water + Inosine => Hypoxanthine + Ribose (R01770; PMID 21988831); enzyme: Pyrimidine-specific ribonucleoside hydrolase rihB (rihB)
47. alpha-D-Glucose <=> b-D-Glucose (R01602); enzyme: Aldose 1-epimerase (galM)
48. (S)(+)-Allantoin + Water <=> Allantoic acid (R02425; PMID 22102590); enzyme: Allantoinase (allB)
49. adenosylcobalamin 5'-phosphate + Water => Adenosylcobalamin + Phosphate; enzyme: Alpha-ribazole phosphatase (cobC)
50. Adenosine triphosphate + Citrulline + L-Aspartic acid => Pyrophosphate + Adenosine monophosphate + Argininosuccinic acid; enzyme: Argininosuccinate synthase (argG)
51. L-Aspartic acid + Hydrogen ion => Carbon dioxide + beta-Alanine; enzyme: Aspartate 1-decarboxylase (panD)
52. L-Aspartic acid => Fumaric acid + Ammonia (PMID 22102590); enzyme: Aspartate ammonia-lyase (aspA)
53. Fumaric acid + Water => L-Malic acid; enzyme: Fumarate hydratase class I, aerobic (fumA), Fumarate hydratase class I, anaerobic (fumB), Fumarate hydratase class II (fumC)
54. L-Malic acid => Fumaric acid + Water (PMID 22102590); enzyme: Fumarate hydratase class I, aerobic (fumA)
55. L-Malic acid + NAD => Oxalacetic acid + NADH (PMID 22102590); enzyme: Malate dehydrogenase (mdh)
56. L-Malic acid + Quinone => Oxalacetic acid + Hydroquinone; enzyme: Malate:quinone oxidoreductase (mqo)
57. L-Malic acid + NADP => Carbon dioxide + NADPH + Pyruvic acid; enzyme: NADP-dependent malic enzyme (maeB)
58. Adenosine triphosphate + L-Aspartic acid + Ammonia => Adenosine monophosphate + L-Asparagine + Pyrophosphate; enzyme: Aspartate--ammonia ligase (asnA)
59. L-Aspartate-semialdehyde + Hydrogen ion + NADPH => NADP + L-Homoserine; enzyme: Bifunctional aspartokinase/homoserine dehydrogenase 1 (thrA), Bifunctional aspartokinase/homoserine dehydrogenase 2 (metL)
60. L-Homoserine + Adenosine triphosphate => Adenosine diphosphate + Hydrogen ion + O-Phosphohomoserine + ADP; enzyme: Homoserine kinase (thrB)
61. O-Phosphohomoserine + Water => Phosphate + L-Threonine; enzyme: Threonine synthase (thrC)
62. L-Threonine => 2-Ketobutyric acid + Ammonia (R00996; PMID 22102590); enzyme: Threonine dehydratase biosynthetic (ilvA), Threonine dehydratase catabolic (tdcB)
63. L-Arginine => Agmatine + Carbon dioxide (PMID 22102590); enzyme: Biodegradative arginine decarboxylase (adiA), Biosynthetic arginine decarboxylase (speA)
64. Cobinamide + Adenosine triphosphate => Adenosyl cobinamide + Triphosphate; enzyme: Cob(I)yrinic acid a,c-diamide adenosyltransferase (btuR)
65. Cob(I)yrinate a,c diamide + Adenosine triphosphate <=> Adenosyl cobyrinate a,c diamide + Triphosphate; enzyme: Cob(I)yrinic acid a,c-diamide adenosyltransferase (btuR)
66. Water + Cytidine => Ammonia + Uridine (R01878; PMID 22102590); enzyme: Cytidine deaminase (cdd)
67. Water + Uridine => Ribose + Uracil (PMID 21988831); enzyme: Pyrimidine-specific ribonucleoside hydrolase rihB (rihB)
68. Adenosine triphosphate + dCMP <=> ADP + dCDP (R01665; PMID 21988831); enzyme: Cytidylate kinase (cmk)
69. Adenosine triphosphate + dCDP <=> ADP + dCTP (R02326; PMID 21988831); enzyme: Adenylate kinase (adk), Nucleoside diphosphate kinase (ndk)
70. dCDP + Adenosine triphosphate => Adenosine diphosphate + dCTP + ADP; enzyme: Nucleoside diphosphate kinase (ndk)
71. Trehalose + Water <=> 2 D-Glucose (R00010); enzyme: Cytoplasmic trehalase (treF), Periplasmic trehalase (treA)
72. D-Glucose + Adenosine triphosphate => Hydrogen ion + Adenosine diphosphate + beta-D-Glucose 6-phosphate + ADP; enzyme: Glucokinase (glk)
73. D-Glucose <=> D-Fructose (PMID 21988831); enzyme: Xylose isomerase (xylA)
74. Galactonic acid => Water + 2-dehydro-3-deoxy-D-galactonate + 2-Dehydro-3-deoxy-D-galactonate; enzyme: D-galactonate dehydratase (dgoD)
75. D-Mannonate + NAD => D-Fructuronate + NADH (PMID 22102590); enzyme: D-mannonate oxidoreductase (uxuB)
76. Pantetheine 4'-phosphate + Adenosine triphosphate + pantotheine 4'-phosphate => Dephospho-CoA + Pyrophosphate; enzyme: Dephospho-CoA kinase (coaE)
77. Adenosine triphosphate + Dephospho-CoA => Adenosine diphosphate + Coenzyme A + ADP; enzyme: Dephospho-CoA kinase (coaE)
78. 7,8-Diaminononanoate + Adenosine triphosphate + Carbon dioxide => Dethiobiotin + Adenosine diphosphate + Phosphate + ADP; enzyme: Dethiobiotin synthetase (bioD)
79. Dihydrofolic acid + NADPH + Hydrogen ion => Tetrahydrofolic acid + NADP; enzyme: Dihydrofolate reductase (folA)
80. Tetrahydrofolic acid + L-Serine <=> 5,10-Methylene-THF + Glycine + Water; enzyme: Serine hydroxymethyltransferase (glyA)
81. a-Ketoisovaleric acid + 5,10-Methylene-THF + Water => Tetrahydrofolic acid + 2-dehydropantoate + 2-Dehydropantoate; enzyme: 3-methyl-2-oxobutanoate hydroxymethyltransferase (panB)
82. 2-dehydropantoate + NADPH + Hydrogen ion + 2-Dehydropantoate => NADP + (R)-pantoate + (R)-Pantoate; enzyme: 2-dehydropantoate 2-reductase (panE), Ketol-acid reductoisomerase (ilvC)
83. beta-Alanine + Adenosine triphosphate + (R)-pantoate + (R)-Pantoate => Adenosine monophosphate + Pyrophosphate + Hydrogen ion + Pantothenic acid; enzyme: Pantothenate synthetase (panC)
84. Pantothenic acid + Adenosine triphosphate => Adenosine diphosphate + Hydrogen ion + D-4'-Phosphopantothenate + ADP; enzyme: Pantothenate kinase (coaA)
85. D-4'-Phosphopantothenate + Cytidine triphosphate + L-Cysteine => Cytidine monophosphate + Pyrophosphate + Hydrogen ion + 4-Phosphopantothenoylcysteine; enzyme: Coenzyme A biosynthesis bifunctional protein coaBC (coaBC)
86. 5,10-Methylene-THF + NADPH + Hydrogen ion => 5-Methyltetrahydrofolic acid + NADP; enzyme: 5,10-methylenetetrahydrofolate reductase (metF)
87. gamma-Glutamylcysteine + Glycine + Adenosine triphosphate => Hydrogen ion + Phosphate + Adenosine diphosphate + Glutathione + ADP; enzyme: Glutathione synthetase (gshB)
88. Alpha-D-Galactose + Adenosine triphosphate => Adenosine diphosphate + Hydrogen ion + Galactose 1-phosphate + ADP; enzyme: Galactokinase (galK)
89. Galactose 1-phosphate => Glucose 1-phosphate; enzyme: Galactose-1-phosphate uridylyltransferase (galT)
90. Glucose 6-phosphate => Fructose 6-phosphate (PMID 22102590); enzyme: Glucose-6-phosphate isomerase (pgi)
91. Fructose 6-phosphate + Adenosine triphosphate => Fructose 1,6-bisphosphate + Adenosine diphosphate + Hydrogen ion + ADP; enzyme: 6-phosphofructokinase isozyme 1 (pfkA), 6-phosphofructokinase isozyme 2 (pfkB)
92. Fructose 6-phosphate + Phosphate => Fructose 1,6-bisphosphate + Water; enzyme: Fructose-1,6-bisphosphatase class 1 (fbp), Fructose-1,6-bisphosphatase class 2 (glpX)
93. L-Glutamine + Water => L-Glutamate + Ammonia (R00256; PMID 22102590); enzyme: Glutaminase 1 (glsA1), Glutaminase 2 (glsA2)
94. L-Glutamate <=> D-Glutamic acid (R00260); enzyme: Glutamate racemase (murI)
95. D-Glutamic acid <=> L-Glutamate; enzyme: Glutamate racemase (murI), Glutamyl-tRNA reductase (hemA)
96. UDP-N-Acetylmuramoyl-L-alanine + Adenosine triphosphate + D-Glutamic acid => Adenosine diphosphate + Phosphate + UDP-N-acetylmuramoyl-L-alanyl-D-glutamate + ADP + UDP-N-Acetylmuramoyl-L-alanyl-D-glutamate; enzyme: UDP-N-acetylmuramoylalanine--D-glutamate ligase (murD)
97. Glycerol + NAD => Dihydroxyacetone + NADH (PMID 22102590); enzyme: Glycerol dehydrogenase (gldA)
98. Glycerol + Adenosine triphosphate => Hydrogen ion + Adenosine diphosphate + Glycerol 3-phosphate + ADP; enzyme: Glycerol kinase (glpK)
99. Phosphate <=> Glucose 1-phosphate (R01821, R06050); enzyme: Glycogen phosphorylase (glgP), Maltodextrin phosphorylase (malP)
100. 5-Hydroxyisourate + Water <=> 5-Hydroxy-2-oxo-4-ureido-2,5-dihydro-1H-imidazole-5-carboxylate; enzyme: Hydroxyisourate hydrolase (hiuH)
101. 4-amino-2-methyl-5-phosphomethylpyrimidine + Adenosine triphosphate => ADP + 2-Methyl-4-amino-5-hydroxymethylpyrimidine diphosphate; enzyme: Hydroxymethylpyrimidine/phosphomethylpyrimidine kinase (thiD)
102. Hydroxypyruvic acid => Tartronate semialdehyde (PMID 22102590); enzyme: Hydroxypyruvate isomerase (hyi)
103. Chorismate => Isochorismate (PMID 22102590); enzyme: Isochorismate synthase entC (entC)
104. Isopentenyl pyrophosphate <=> Dimethylallylpyrophosphate; enzyme: Isopentenyl-diphosphate Delta-isomerase (idi)
105. Dimethylallylpyrophosphate + Isopentenyl pyrophosphate => Pyrophosphate + Geranyl-PP; enzyme: Geranyltranstransferase (ispA)
106. Geranyl-PP + Isopentenyl pyrophosphate => Pyrophosphate + Farnesyl pyrophosphate; enzyme: Geranyltranstransferase (ispA)
107. L-Arabinose => L-Ribulose (PMID 22102590); enzyme: L-arabinose isomerase (araA)
108. L-Aspartic acid + Water + Oxygen => Oxalacetic acid + Ammonia + Hydrogen peroxide; enzyme: L-aspartate oxidase (nadB)
109. L-Lactic acid + 2 Ferricytochrome c + Ferricytochrome c <=> Pyruvic acid + 2 Ferrocytochrome c + 2 Hydrogen ion + Ferrocytochrome c; enzyme: L-lactate dehydrogenase [cytochrome] (lldD)
110. L-Serine <=> Pyruvic acid + Ammonia (R00220; PMID 22102590); enzyme: L-serine dehydratase 1 (sdaA), L-serine dehydratase 2 (sdaB), L-serine dehydratase tdcG (tdcG), Threonine dehydratase biosynthetic (ilvA), Threonine dehydratase catabolic (tdcB)
111. lipoate + Adenosine triphosphate => Lipoyl-AMP + Pyrophosphate; enzyme: Lipoate-protein ligase A (lplA)
112. L-Lysine => Cadaverine + Carbon dioxide (PMID 22102590); enzyme: Lysine decarboxylase, constitutive (ldcC)
113. L-Lysine => Cadaverine (PW_R002535); enzyme: Lysine decarboxylase, inducible (cadA)
114. L-Aspartic acid + Adenosine triphosphate => Adenosine diphosphate + L-Aspartyl-4-phosphate + ADP; enzyme: Lysine-sensitive aspartokinase 3 (lysC)
115. Adenosine triphosphate + dTDP => Adenosine diphosphate + Thymidine 5'-triphosphate + ADP; enzyme: Nucleoside diphosphate kinase (ndk)
116. Uridine 5'-diphosphate + Adenosine triphosphate => Uridine triphosphate + Adenosine diphosphate + ADP; enzyme: Nucleoside diphosphate kinase (ndk)
117. Glucose 1-phosphate + Uridine triphosphate + Hydrogen ion => Pyrophosphate + UDP-Glucose; enzyme: UTP--glucose-1-phosphate uridylyltransferase_ (galU)
118. UDP-Glucose => Uridine diphosphategalactose; enzyme: Galactose-1-phosphate uridylyltransferase (galT), UDP-glucose 4-epimerase (galE)
119. Galactose 1-phosphate + UDP-Glucose => Uridine diphosphategalactose + Glucose 1-phosphate; enzyme: Galactose-1-phosphate uridylyltransferase (galT)
120. alpha-D-Glucosamine 1-phosphate <=> Glucosamine 6-phosphate; enzyme: Phosphoglucosamine mutase (glmM)
121. D-Mannose 1-phosphate <=> Mannose 6-phosphate (R01818; PMID 21988831); enzyme: Phosphomannomutase (manB)
122. Mannose 6-phosphate => Fructose 6-phosphate (PMID 22102590); enzyme: Mannose-6-phosphate isomerase (manA)
123. 5-Amino-1-(5-phospho-D-ribosyl)imidazole-4-carboxylate + L-Aspartic acid + Adenosine triphosphate => SAICAR + Phosphate + Adenosine diphosphate + Hydrogen ion + ADP; enzyme: Phosphoribosylaminoimidazole-succinocarboxamide synthase (purC)
124. SAICAR <=> Fumaric acid + AICAR (R04559); enzyme: Adenylosuccinate lyase (purB)
125. Chorismate <=> Prephenate; enzyme: Phosphoserine aminotransferase (serC)
126. 3-Hydroxybutyryl-CoA + NAD => NADH + Hydrogen ion + Acetoacetyl-CoA; enzyme: Probable enoyl-CoA hydratase paaF (paaF)
127. Acetoacetyl-CoA + Coenzyme A => Acetyl-CoA + Succinyl-CoA; enzyme: 3-ketoacyl-CoA thiolase (fadA), 3-ketoacyl-CoA thiolase_ (fadI)
128. 2 Acetyl-CoA <=> Acetoacetyl-CoA + Coenzyme A (R00238; PMID 21988831); enzyme: 3-ketoacyl-CoA thiolase (fadA), 3-ketoacyl-CoA thiolase_ (fadI), Acetyl-CoA acetyltransferase (atoB), Probable acetyl-CoA acetyltransferase (yqeF)
129. Acetyl-CoA + Hydrogen carbonate + Adenosine triphosphate => Adenosine diphosphate + Phosphate + Hydrogen ion + Malonyl-CoA + ADP; enzyme: Acetyl-coenzyme A carboxylase carboxyl transferase subunit alpha (accA), Acetyl-coenzyme A carboxylase carboxyl transferase subunit beta (accD)
130. Acetyl-CoA + alpha-D-Glucosamine 1-phosphate <=> Coenzyme A + Glucosamine-1P; enzyme: Bifunctional protein glmU (glmU)
131. L-Homoserine + Succinyl-CoA => Coenzyme A + O-Succinyl-L-homoserine; enzyme: Homoserine O-succinyltransferase (metA)
132. Glyoxylic acid + Water + Acetyl-CoA => Coenzyme A + Hydrogen ion + L-Malic acid; enzyme: Malate synthase G (glcB)
133. L-Serine + Acetyl-CoA => Coenzyme A + O-Acetylserine; enzyme: Serine acetyltransferase (cysE)
134. Succinyl-CoA + Adenosine diphosphate + Phosphate + ADP => Adenosine triphosphate + Coenzyme A + Succinic acid; enzyme: Succinyl-CoA ligase [ADP-forming] subunit alpha (sucD), Succinyl-CoA ligase [ADP-forming] subunit beta (sucC)
135. Oxalyl-CoA => Formyl-CoA + Carbon dioxide (PMID 22102590); enzyme: Probable oxalyl-CoA decarboxylase (oxc)
136. L-Cysteine + Water => Pyruvic acid + Ammonia + Hydrogen sulfide + Hydrogen ion; enzyme: Protein malY (malY)
137. Pyridoxal + Adenosine triphosphate => Pyridoxal 5'-phosphate + Adenosine diphosphate + ADP; enzyme: Pyridoxine kinase (pdxK)
138. Adenosine + Water => Adenine + Ribose (R01245; PMID 21988831); enzyme: Pyrimidine-specific ribonucleoside hydrolase rihB (rihB)
139. Cytidine + Water => Cytosine + Ribose (R02137; PMID 21988831); enzyme: Pyrimidine-specific ribonucleoside hydrolase rihB (rihB)
140. Cytosine + Water <=> Uracil + Ammonia (R00974; PMID 22102590); enzyme: Cytosine deaminase (codA)
141. Phosphoenolpyruvic acid + Adenosine diphosphate + Hydrogen ion + ADP => Adenosine triphosphate + Pyruvic acid; enzyme: Pyruvate kinase I (pykF), Pyruvate kinase II (pykA)
142. Riboflavin + Adenosine triphosphate => Adenosine diphosphate + Hydrogen ion + Flavin Mononucleotide + ADP; enzyme: Riboflavin biosynthesis protein ribF (ribF)
143. D-Ribose-5-phosphate => D-Ribulose 5-phosphate (PMID 22102590); enzyme: Ribose-5-phosphate isomerase A (rpiA), Ribose-5-phosphate isomerase B (rpiB)
144. Adenosine triphosphate + D-Ribulose <=> ADP + D-Ribulose 5-phosphate; enzyme: Ribulokinase (araB)
145. L-Methionine + Water + Adenosine triphosphate => Phosphate + Pyrophosphate; enzyme: S-adenosylmethionine synthase (metK)
146. Shikimic acid + Adenosine triphosphate => Adenosine diphosphate + Hydrogen ion + shikimate 3-phosphate + ADP + Shikimate 3-phosphate; enzyme: Shikimate kinase 2 (aroL)
147. Adenosine triphosphate + Hydrogen ion + Sulfate => Adenosine phosphosulfate + Pyrophosphate; enzyme: Sulfate adenylyltransferase subunit 1 (cysN), Sulfate adenylyltransferase subunit 2 (cysD)
148. 3 NADPH + 5 Hydrogen ion + Sulfite => Hydrogen sulfide + 3 Water + 3 NADP; enzyme: Sulfite reductase [NADPH] flavoprotein alpha-component (cysJ), Sulfite reductase [NADPH] hemoprotein beta-component (cysI)
149. Thiamine monophosphate + Adenosine triphosphate => Thiamine pyrophosphate + Adenosine diphosphate + ADP; enzyme: Thiamine-monophosphate kinase (thiL)
150. Dihydrofolic acid + 5-Thymidylic acid => 5,10-Methylene-THF + dUMP; enzyme: Thymidylate synthase (thyA)
151. Indole + L-Serine => Water + L-Tryptophan (R00674; PMID 21988831); enzyme: Tryptophan synthase alpha chain (trpA), Tryptophan synthase beta chain (trpB)
152. Dihydrothymine + NAD => Thymine + NADH (PMID 22102590); enzyme: Uncharacterized protein yeiA (yeiA)
153. Dihydrouracil + NAD => Uracil + NADH (PMID 22102590); enzyme: Uncharacterized protein yeiA (yeiA)
154. Uridine 5'-monophosphate + Adenosine triphosphate => Adenosine diphosphate + Uridine 5'-diphosphate + ADP; enzyme: Uridylate kinase (pyrH)
155. D-Glucuronic acid => D-Fructuronate (PMID 22102590); enzyme: Uronate isomerase (uxaC)
156. Xanthine + NAD + Water => Uric acid + NADH; enzyme: Xanthine dehydrogenase molybdenum-binding subunit (xdhA)
157. alpha-D-Glucose <=> D-Fructose (R00878); enzyme: Xylose isomerase (xylA)
158. (1R,6R)-6-hydroxy-2-succinylcyclohexa-2,4-diene-1-carboxylate + (1R,6R)-6-Hydroxy-2-succinylcyclohexa-2,4-diene-1-carboxylate => 2-succinylbenzoate + Water + 2-Succinylbenzoate; enzyme: o-succinylbenzoate synthase (menC)
159. 2-succinylbenzoate + Coenzyme A + Adenosine triphosphate + 2-Succinylbenzoate => 2-Succinylbenzoyl-CoA + Pyrophosphate + Adenosine monophosphate; enzyme: 2-succinylbenzoate--CoA ligase (menE)
160. 2-Succinylbenzoyl-CoA + Hydrogen ion => Water + 1,4-dihydroxy-2-naphthoyl-CoA + 1,4-Dihydroxy-2-naphthoyl-CoA; enzyme: Naphthoate synthase (menB)
161. D-Altronate + NAD => D-tagaturonate + NADH (PMID 22102590); enzyme: Altronate oxidoreductase (uxaB)
162. D-tagaturonate + NADH + Hydrogen ion + D-Tagaturonate => NAD + D-altronate; enzyme: Altronate oxidoreductase (uxaB)